Schematic diagram for the mechanism underlying the apoVs-mediated rescue of the impaired OVX MSCs biological function and their capacity to improve osteoporosis
Apoptotic vesicles rescue impaired mesenchymal stem cells and their therapeutic capacity for osteoporosis by restoring miR-145a-5p deficiency. Rong Zhang, et al. Res Sq. 2024 Jun 04;NA(NA). PMC11177995, F8

A schematic diagram for the mechanism underlying the apoVs-mediated rescue of the impaired OVX MSCs biological function and their capacity to improve osteoporosis. Systemic infusion of WT MSCs or WT apoVs preconditioned OVX MSCs rescue the impaired recipient MSCs via the direct cargo and reuse of miR-145a-5p initiating modulation of TGF-β1/Smad 2/3 and Wnt/β-catenin signaling pathway, thus providing a promising novel approach of exploring apoVs-based MSCs engineering and expanding the application scope of stem cell therapy for osteoporosis

Possible Homo sapiens genes, matched automatically to the figure's text: MIR145, LRP5, LRP6, TGFBR2, APC, CTNNB1
